BAG2 (BCL2-associated athanogene 2)
Signalling relations curated in SPIKE. Organism: Homo sapiens.

Member of: HSC70-BAG2-STUB1 (complex); BAG (family)
Downstream: BAG2 activates (+) STUB1 by physical interaction [Dai 2005, PMID 16169850]
Interacts with: MLF2 (Y2H) [PMID 17145710, 17353931]; TNFRSF1B (Y2H) [PMID 14743216, 17145710]; TNFRSF1A (Y2H) [PMID 14743216, 17145710]; TRAF6 (Y2H) [PMID 17145710]; TRAF1 (Y2H) [PMID 14743216, 17145710]; TRAF2 (Y2H) [PMID 14743216, 17145710]; NFKBIE (Y2H) [PMID 17145710]; NFKB2 (Y2H) [PMID 14743216, 17145710]; NFKB1 (IP) [PMID 14743216]; NFKBIB (Y2H) [PMID 17145710]; MED19 (Y2H) [PMID 17145710]; TAB2 (Y2H) [PMID 14743216, 17145710]; MAP3K3 (Y2H) [PMID 14743216, 17145710]; MAP3K1 (Y2H) [PMID 14743216, 17145710]; PTP4A3 (Y2H) [PMID 17145710]; PSMD6 (Y2H) [PMID 17145710]; MAP3K14 (Y2H) [PMID 14743216, 17145710]; STUB1 (IP) [PMID 16169850]; RELA (Y2H) [PMID 14743216, 17145710]; PSMC4 (Y2H) [PMID 17145710, 17353931]; MED29 (Y2H) [PMID 17145710]; MED9 (Y2H) [PMID 17145710]; HSPA1A (IP) [PMID 16713569]